MNXR154550: reaction in the MetaNetX namespace

Reaction: Aldehyde + NADH = Primary alcohol + NAD(+)
Not balanced or not checked.
Compounds:
- Aldehyde (MNXM1092545; biggM:aldehyde)
- NADH (MNXM10; chebi:57945), C21H27N7O14P2, charge -2, SMILES NC(=O)C1=CN([C@@H]2O[C@H](COP(=O)([O-])OP(=O)([O-])OC[C@H]3O[C@@H](N4C=NC5=C4N=CN=C5N)[C@H](O)[C@@H]3O)[C@@H](O)[C@H]2O)C=CC1
- Primary alcohol (MNXM1094046; biggM:primAlc)
- NAD(+) (MNXM8; chebi:57540), C21H26N7O14P2, charge -1, SMILES NC(=O)C1=CC=C[N+]([C@@H]2O[C@H](COP(=O)([O-])OP(=O)([O-])OC[C@H]3O[C@@H](N4C=NC5=C4N=CN=C5N)[C@H](O)[C@@H]3O)[C@@H](O)[C@H]2O)=C1

The same reaction in each source database:
- BiGG ALCDHYD: Nicotinamide adenine dinucleotide - reduced + Aldehyde = Nicotinamide adenine dinucleotide + Primary alcohol
